Curated chemical-gene interactions, Comparative Toxicogenomics Database (part 2 of 3)
Organism: Rattus norvegicus

- Triamcinolone Acetonide inhibits the reaction [the compound results in increased expression of MUC5AC mRNA] (PMID 27916735)
- 15-deoxyprostaglandin J2 inhibits the reaction [the compound results in increased degradation of NFKBIA protein] (PMID 24612634)
- bisphenol A diglycidyl ether inhibits the reaction [Rosiglitazone inhibits the reaction [the compound results in increased degradation of NFKBIA protein]] (PMID 24612634)
- Rosiglitazone inhibits the reaction [the compound results in increased degradation of NFKBIA protein] (PMID 24612634)
- [the compound co-treated with Menthol] results in increased expression of NGP protein (PMID 27818348)
- Resveratrol inhibits the reaction [the compound results in increased expression of NOS2 mRNA] (PMID 18424637)
- SIRT1 protein promotes the reaction [Resveratrol inhibits the reaction [the compound results in increased expression of NOS2 mRNA]] (PMID 18424637)
- N-(N-(3,5-difluorophenacetyl)alanyl)phenylglycine tert-butyl ester inhibits the reaction [[the compound results in increased abundance of Particulate Matter] which results in increased cleavage of NOTCH1 protein] (PMID 30794693)
- [the compound results in increased abundance of Particulate Matter] which results in increased cleavage of NOTCH1 protein (PMID 30794693)
- NOX1 mRNA promotes the reaction [the compound results in increased chemical synthesis of Superoxides] (PMID 27816504)
- the compound promotes the reaction [Quartz results in increased expression of ORM1 mRNA] (PMID 32976597)
- N-(2-cyclohexyloxy-4-nitrophenyl)methanesulfonamide inhibits the reaction [the compound results in increased cleavage of PARP1 protein] (PMID 30794693)
- N-(N-(3,5-difluorophenacetyl)alanyl)phenylglycine tert-butyl ester inhibits the reaction [[the compound results in increased abundance of Particulate Matter] which results in increased cleavage of PARP1 protein] (PMID 30794693)
- [the compound results in increased abundance of Particulate Matter] which results in increased cleavage of PARP1 protein (PMID 30794693)
- [the compound co-treated with Menthol] results in increased expression of PARP8 protein (PMID 27818348)
- [Streptozocin co-treated with the compound] results in increased expression of PCNA protein (PMID 30421503)
- bisphenol A diglycidyl ether inhibits the reaction [Rosiglitazone inhibits the reaction [the compound results in decreased expression of PPARG mRNA]] (PMID 24612634)
- bisphenol A diglycidyl ether inhibits the reaction [Rosiglitazone inhibits the reaction [the compound results in decreased expression of PPARG protein]] (PMID 24612634)
- Rosiglitazone inhibits the reaction [the compound results in decreased expression of PPARG mRNA] (PMID 24612634)
- Rosiglitazone inhibits the reaction [the compound results in decreased expression of PPARG protein] (PMID 24612634)
- Curcumin inhibits the reaction [[Lipopolysaccharides co-treated with the compound] results in decreased expression of PPARGC1A mRNA] (PMID 28951138)
- Curcumin inhibits the reaction [[Lipopolysaccharides co-treated with the compound] results in decreased expression of PPARGC1A protein] (PMID 28951138)
- [Lipopolysaccharides co-treated with the compound] results in decreased expression of PPARGC1A mRNA (PMID 28951138)
- [Lipopolysaccharides co-treated with the compound] results in decreased expression of PPARGC1A protein (PMID 28951138)
- Resveratrol inhibits the reaction [the compound results in decreased phosphorylation of PRKAA1 protein] (PMID 36183783)
- [Propylene Glycol co-treated with the compound] results in increased expression of PRKCA mRNA (PMID 18278451)
- [Propylene Glycol co-treated with the compound] results in increased expression of PRKCA protein (PMID 18278451)
- puerarin inhibits the reaction [[Propylene Glycol co-treated with the compound] results in increased expression of PRKCA mRNA] (PMID 18278451)
- puerarin inhibits the reaction [[Propylene Glycol co-treated with the compound] results in increased expression of PRKCA protein] (PMID 18278451)
- Acetylcysteine inhibits the reaction [the compound results in increased expression of RAB24 protein] (PMID 16137721)
- 15-deoxyprostaglandin J2 inhibits the reaction [the compound results in increased expression of RELA protein] (PMID 24612634)
- bisphenol A diglycidyl ether inhibits the reaction [15-deoxyprostaglandin J2 inhibits the reaction [the compound results in increased expression of RELA protein]] (PMID 24612634)
- bisphenol A diglycidyl ether inhibits the reaction [Rosiglitazone inhibits the reaction [the compound results in increased expression of RELA protein]] (PMID 24612634)
- Dexamethasone promotes the reaction [Losartan inhibits the reaction [the compound results in increased expression of RELA protein]] (PMID 32812458)
- Losartan inhibits the reaction [the compound results in increased expression of RELA protein] (PMID 32812458)
- Rosiglitazone inhibits the reaction [the compound results in increased expression of RELA protein] (PMID 24612634)
- the compound results in increased expression of and results in increased secretion of RETN protein (PMID 27818348)
- the compound promotes the reaction [Quartz results in increased expression of RETNLA mRNA] (PMID 32976597)
- the compound promotes the reaction [Quartz results in increased expression of SCN10A mRNA] (PMID 32976597)
- the compound results in increased expression of and results in increased secretion of SERPINE1 protein (PMID 27818348)
- Resveratrol inhibits the reaction [[the compound co-treated with Lipopolysaccharides] results in decreased expression of SIRT1 mRNA] (PMID 24289075)
- Resveratrol inhibits the reaction [[the compound co-treated with Lipopolysaccharides] results in decreased expression of SIRT1 protein] (PMID 24289075)
- Resveratrol inhibits the reaction [the compound results in decreased expression of SIRT1 protein] (PMID 36183783)
- Resveratrol promotes the reaction [the compound results in increased expression of SIRT1 mRNA] (PMID 18424637)
- SIRT1 protein promotes the reaction [Resveratrol inhibits the reaction [the compound results in increased abundance of Hydrogen Peroxide]] (PMID 18424637)
- SIRT1 protein promotes the reaction [Resveratrol inhibits the reaction [the compound results in increased abundance of Superoxides]] (PMID 18424637)
- SIRT1 protein promotes the reaction [Resveratrol inhibits the reaction [the compound results in increased expression of TNF mRNA]] (PMID 18424637)
- [the compound co-treated with Lipopolysaccharides] results in decreased expression of SIRT1 mRNA (PMID 24289075)
- [the compound co-treated with Lipopolysaccharides] results in decreased expression of SIRT1 protein (PMID 24289075)
- Curcumin inhibits the reaction [[Lipopolysaccharides co-treated with the compound] results in decreased expression of SIRT3 mRNA] (PMID 28951138)
- Curcumin inhibits the reaction [[Lipopolysaccharides co-treated with the compound] results in decreased expression of SIRT3 protein] (PMID 28951138)
- [Lipopolysaccharides co-treated with the compound] results in decreased expression of SIRT3 mRNA (PMID 28951138)
- [Lipopolysaccharides co-treated with the compound] results in decreased expression of SIRT3 protein (PMID 28951138)
- the compound promotes the reaction [Quartz results in increased expression of SLC26A4 mRNA] (PMID 32976597)
- Curcumin inhibits the reaction [the compound results in decreased expression of SLC7A11 protein] (PMID 34787501)
- Curcumin inhibits the reaction [[Lipopolysaccharides co-treated with the compound] results in decreased activity of SOD2 protein] (PMID 28951138)
- [Lipopolysaccharides co-treated with the compound] results in decreased activity of SOD2 protein (PMID 28951138)
- the compound promotes the reaction [Quartz results in increased expression of SPP1 mRNA] (PMID 32976597)
- Curcumin inhibits the reaction [the compound results in increased expression of TFRC protein] (PMID 34787501)
- tetramethylthiourea inhibits the reaction [the compound results in increased expression of TGFB1 protein] (PMID 15994428)
- [the compound co-treated with Menthol] results in increased expression of and results in increased secretion of TIMP1 protein (PMID 27818348)
- bisphenol A diglycidyl ether inhibits the reaction [Rosiglitazone inhibits the reaction [the compound results in increased expression of TLR2 protein]] (PMID 24612634)
- bisphenol A diglycidyl ether inhibits the reaction [Rosiglitazone promotes the reaction [the compound results in increased expression of TLR2 mRNA]] (PMID 24612634)
- Rosiglitazone inhibits the reaction [the compound results in increased expression of TLR2 protein] (PMID 24612634)
- Rosiglitazone promotes the reaction [the compound results in increased expression of TLR2 mRNA] (PMID 24612634)
- 15-deoxyprostaglandin J2 inhibits the reaction [the compound results in increased expression of TLR4 mRNA] (PMID 24612634)
- 15-deoxyprostaglandin J2 inhibits the reaction [the compound results in increased expression of TLR4 protein] (PMID 24612634)
- bisphenol A diglycidyl ether inhibits the reaction [Rosiglitazone inhibits the reaction [the compound results in increased expression of TLR4 mRNA]] (PMID 24612634)
- bisphenol A diglycidyl ether inhibits the reaction [Rosiglitazone inhibits the reaction [the compound results in increased expression of TLR4 protein]] (PMID 24612634)
- prolinedithiocarbamate inhibits the reaction [the compound results in increased expression of TLR4 protein] (PMID 24612634)
- prolinedithiocarbamate promotes the reaction [15-deoxyprostaglandin J2 inhibits the reaction [the compound results in increased expression of TLR4 protein]] (PMID 24612634)
- prolinedithiocarbamate promotes the reaction [Rosiglitazone inhibits the reaction [the compound results in increased expression of TLR4 protein]] (PMID 24612634)
- Rosiglitazone inhibits the reaction [the compound results in increased expression of TLR4 mRNA] (PMID 24612634)
- Rosiglitazone inhibits the reaction [the compound results in increased expression of TLR4 protein] (PMID 24612634)
- the compound promotes the reaction [Quartz results in increased expression of TMEM45B mRNA] (PMID 32976597)
- the compound promotes the reaction [Quartz results in increased expression of TMEM72 mRNA] (PMID 32976597)
- [Bleomycin co-treated with the compound] results in increased expression of TNF protein (PMID 33516805)
- Curcumin inhibits the reaction [[Lipopolysaccharides co-treated with the compound] results in increased expression of TNF protein] (PMID 28951138)
- Curcumin inhibits the reaction [the compound results in increased expression of TNF protein] (PMID 34787501)
- Eucalyptol inhibits the reaction [the compound results in increased expression of TNF protein] (PMID 29789401)
- [lipopolysaccharide, Escherichia coli O111 B4 co-treated with the compound] results in increased expression of TNF protein (PMID 33516805)
- [Lipopolysaccharides co-treated with the compound] results in increased expression of TNF protein (PMID 28951138)
- naringin inhibits the reaction [the compound results in increased expression of TNF protein] (PMID 22985397)
- Resveratrol inhibits the reaction [the compound results in increased expression of TNF mRNA] (PMID 18424637)
- rhoifolin inhibits the reaction [the compound results in increased expression of TNF mRNA] (PMID 39001681)
- rhoifolin inhibits the reaction [the compound results in increased expression of TNF protein] (PMID 39001681)
- Triamcinolone Acetonide inhibits the reaction [the compound results in increased expression of TNF mRNA] (PMID 27916735)
- the compound results in increased expression of and results in increased secretion of VCAM1 protein (PMID 27818348)
- the compound promotes the reaction [Quartz results in increased secretion of VEGFA protein] (PMID 32976597)
- the compound results in increased expression of and results in increased secretion of VEGFA protein (PMID 27818348)
- [the compound co-treated with Menthol] results in increased expression of and results in increased secretion of VWF protein (PMID 27818348)

Effects on cell and tissue processes:
- 4-(5-benzo(1,3)dioxol-5-yl-4-pyridin-2-yl-1H-imidazol-2-yl)benzamide inhibits the reaction [the compound results in increased activation of protein kinase B activity], in Lung, Fibroblasts, Cells, Cultured (PMID 30572104)
- the compound results in increased activation of protein kinase B activity, in Lung, Fibroblasts, Cells, Cultured (PMID 30572104)
- Propylene Glycol promotes the reaction [the compound results in increased apoptotic process], in Pulmonary Artery, Muscle Cells (PMID 18278451)
- puerarin inhibits the reaction [Propylene Glycol promotes the reaction [the compound results in increased apoptotic process]], in Pulmonary Artery, Muscle Cells (PMID 18278451)
- the compound results in increased apoptotic process, in Pulmonary Artery, Muscle Cells (PMID 18278451)
- the compound affects the reaction [Acetylcholine inhibits the reaction [EDN1 protein results in increased artery smooth muscle contraction]], in Cerebral Arteries (PMID 27212444)
- the compound results in increased artery smooth muscle contraction, in Cerebral Arteries (PMID 27212444)
- U 0126 inhibits the reaction [the compound results in increased artery smooth muscle contraction], in Cerebral Arteries (PMID 27212444)
- TNFRSF8 protein affects the reaction [[the compound co-treated with Lipopolysaccharides] results in increased blood vessel remodeling], in Lung (PMID 29984229)
- [the compound co-treated with Lipopolysaccharides] results in increased blood vessel remodeling, in Lung (PMID 29984229)
- the compound results in decreased calcium ion homeostasis, in Blood (PMID 27818348)
- [the compound results in decreased calcium ion homeostasis] which results in decreased abundance of Calcium, in Blood (PMID 27818348)
- [[the compound co-treated with Lipopolysaccharides] results in increased inflammatory response] which results in increased cell migration, in Lung (PMID 29984229)
- DX600 peptide promotes the reaction [the compound results in increased cell population proliferation], in Pulmonary Artery, Myocytes, Smooth Muscle, Cells, Cultured (PMID 20178811)
- [Propylene Glycol co-treated with the compound] results in increased cell population proliferation, in Pulmonary Artery, Muscle Cells (PMID 18278451)
- the compound results in increased cell population proliferation, in Pulmonary Artery, Myocytes, Smooth Muscle, Cells, Cultured (PMID 20178811)
- the compound results in increased cell population proliferation, in Pulmonary Artery, Muscle Cells (PMID 18278451)
- Dexamethasone inhibits the reaction [the compound results in decreased cellular metabolic process], in Lung (PMID 32812458)
- Dexamethasone promotes the reaction [Losartan inhibits the reaction [the compound results in decreased cellular metabolic process]], in Lung (PMID 32812458)
- Losartan inhibits the reaction [the compound results in decreased cellular metabolic process], in Lung (PMID 32812458)
- Losartan promotes the reaction [Dexamethasone inhibits the reaction [the compound results in decreased cellular metabolic process]], in Lung (PMID 32812458)
- the compound results in decreased cellular metabolic process, in Lung (PMID 32812458)
- the compound results in decreased cholesterol homeostasis, in Blood (PMID 27793746, 27818348)
- [the compound results in decreased cholesterol homeostasis] which results in decreased abundance of Cholesterol, in Blood (PMID 27793746, 27818348)
- Curcumin inhibits the reaction [[Lipopolysaccharides co-treated with the compound] results in decreased cytochrome-c oxidase activity], in Muscle, Skeletal, Mitochondria (PMID 28951138)
- [Lipopolysaccharides co-treated with the compound] results in decreased cytochrome-c oxidase activity, in Muscle, Skeletal, Mitochondria (PMID 28951138)
- 15-deoxyprostaglandin J2 inhibits the reaction [the compound results in increased cytokine production involved in inflammatory response], in Lung (PMID 24612634)
- bisphenol A diglycidyl ether inhibits the reaction [Rosiglitazone inhibits the reaction [the compound results in increased cytokine production involved in inflammatory response]], in Lung (PMID 24612634)
- Rosiglitazone inhibits the reaction [the compound results in increased cytokine production involved in inflammatory response], in Lung (PMID 24612634)
- the compound results in increased cytokine production involved in inflammatory response, in Lung (PMID 24612634)
- Mecamylamine promotes the reaction [the compound results in increased dopaminergic neuron differentiation], in PC12 Cells (PMID 25891525)
- the compound results in increased dopaminergic neuron differentiation, in PC12 Cells (PMID 25891525)
- the compound results in decreased glucose homeostasis, in Blood (PMID 27793746, 27818348)
- [the compound results in decreased glucose homeostasis] which results in decreased abundance of Blood Glucose, in Blood (PMID 27793746, 27818348)
- Curcumin inhibits the reaction [[Lipopolysaccharides co-treated with the compound] results in decreased glutathione peroxidase activity], in Muscle, Skeletal, Mitochondria (PMID 28951138)
- [Lipopolysaccharides co-treated with the compound] results in decreased glutathione peroxidase activity, in Muscle, Skeletal, Mitochondria (PMID 28951138)
- the compound affects hemoglobin metabolic process, in Blood (PMID 27818348)
- [the compound co-treated with Lipopolysaccharides] results in increased inflammatory response, in Lung (PMID 29984229)
- the compound affects iron ion homeostasis, in Lung (PMID 34787501)
- [the compound affects iron ion homeostasis] which results in increased abundance of Iron, in Lung (PMID 34787501)
- naringin inhibits the reaction [the compound results in increased leukocyte migration], in Lung (PMID 22985397)
- the compound results in increased leukocyte migration, in Lung (PMID 22985397)
- [Bleomycin co-treated with the compound] results in increased leukocyte migration involved in inflammatory response, in Lung, Neutrophils (PMID 33516805)
- Curcumin inhibits the reaction [[Lipopolysaccharides co-treated with the compound] results in increased leukocyte migration involved in inflammatory response], in Lung (PMID 28951138)
- Curcumin inhibits the reaction [the compound results in increased leukocyte migration involved in inflammatory response], in Lung (PMID 34787501)
- Dexamethasone inhibits the reaction [the compound results in increased leukocyte migration involved in inflammatory response], in Lung (PMID 32812458)
- [lipopolysaccharide, Escherichia coli O111 B4 co-treated with the compound] results in increased leukocyte migration involved in inflammatory response, in Lung, Neutrophils (PMID 33516805)
- [lipopolysaccharide, Escherichia coli O111 B4 co-treated with the compound] results in increased leukocyte migration involved in inflammatory response, in Lung, Lymphocytes (PMID 33516805)
- [Lipopolysaccharides co-treated with the compound] results in increased leukocyte migration involved in inflammatory response, in Lung (PMID 28951138)
- [Losartan co-treated with Dexamethasone] inhibits the reaction [the compound results in increased leukocyte migration involved in inflammatory response], in Lung (PMID 32812458)
- Losartan inhibits the reaction [the compound results in increased leukocyte migration involved in inflammatory response], in Lung (PMID 32812458)
- the compound results in increased leukocyte migration involved in inflammatory response, in Lung (PMID 32812458, 34787501)
- the compound results in increased leukocyte migration involved in inflammatory response, in Lung, Neutrophils (PMID 33516805)
- bisphenol A diglycidyl ether inhibits the reaction [the compound results in increased leukotriene B4 biosynthetic process], in Bronchi, Epithelial Cells (PMID 24188201)
- Rosiglitazone inhibits the reaction [the compound results in increased leukotriene B4 biosynthetic process] (PMID 24188201)
- the compound results in increased leukotriene B4 biosynthetic process, in Bronchi, Epithelial Cells (PMID 24188201)
- 15-deoxyprostaglandin J2 inhibits the reaction [the compound results in increased leukotriene production involved in inflammatory response], in Lung (PMID 24612634)
- bisphenol A diglycidyl ether inhibits the reaction [Rosiglitazone inhibits the reaction [the compound results in increased leukotriene production involved in inflammatory response]], in Lung (PMID 24612634)
- Rosiglitazone inhibits the reaction [the compound results in increased leukotriene production involved in inflammatory response], in Lung (PMID 24612634)
- TLR4 protein promotes the reaction [the compound results in increased leukotriene production involved in inflammatory response], in Lung (PMID 24612634)
- the compound results in increased leukotriene production involved in inflammatory response, in Lung (PMID 24612634)
- Curcumin inhibits the reaction [[Lipopolysaccharides co-treated with the compound] results in increased lipid catabolic process], in Muscle, Skeletal, Mitochondria (PMID 28951138)
- [Lipopolysaccharides co-treated with the compound] results in increased lipid catabolic process, in Muscle, Skeletal, Mitochondria (PMID 28951138)
- the compound affects lipid homeostasis, in Lung (PMID 29545142)
- the compound affects lipid homeostasis, in Liver (PMID 29545142)
- the compound affects lipid homeostasis, in Serum (PMID 29545142)
- [the compound affects lipid homeostasis] which affects the abundance of Phosphatidylcholines, in Liver (PMID 29545142)
- [the compound affects lipid homeostasis] which results in decreased abundance of Ceramides, in Liver (PMID 29545142)
- [the compound affects lipid homeostasis] which results in decreased abundance of Cholesterol Esters, in Serum (PMID 29545142)
- [the compound affects lipid homeostasis] which results in decreased abundance of Diglycerides, in Serum (PMID 29545142)
- [the compound affects lipid homeostasis] which results in decreased abundance of Lactosylceramides, in Liver (PMID 29545142)
- [the compound affects lipid homeostasis] which results in decreased abundance of Lysophosphatidylcholines, in Serum (PMID 29545142)
- [the compound affects lipid homeostasis] which results in decreased abundance of Phosphatidylcholines, in Serum (PMID 29545142)
- [the compound affects lipid homeostasis] which results in decreased abundance of Phosphatidylethanolamines, in Serum (PMID 29545142)
- [the compound affects lipid homeostasis] which results in decreased abundance of Phosphatidylinositols, in Serum (PMID 29545142)
- [the compound affects lipid homeostasis] which results in decreased abundance of Sphingomyelins, in Serum (PMID 29545142)

Compound: Tobacco Smoke Pollution (MeSH D014028)
